# Flagellar hook protein FlgE (flgE, b1076, UniProt P75937)

Organism: Escherichia coli K-12 MG1655
General function: bacterial-type flagellum-dependent cell motility

## Gene Ontology
Function: bacterial-type flagellum basal body, rod; bacterial-type flagellum hook; bacterial-type flagellum-dependent cell motility